tRNA Charging (SMP0000820, PW000799)

Organism: Escherichia coli
Category: Metabolite Pathway / Metabolic

Steps
1. Transport: Hydrogen Ion [Periplasmic Space] + Glycine [Periplasmic Space] => Glycine [Cytosol] + Hydrogen Ion [Cytosol]; transporter: D-serine/D-alanine/glycine transporter (cycA)
2. tRNA(gly) + Glycine + Hydrogen Ion + Adenosine triphosphate => Adenosine monophosphate + Glycyl-tRNA(Gly) + Pyrophosphate; enzyme: glycyl-tRNA synthetase (glyQ, glyS); EC 6.1.1.14
3. Transport: L-Alanine [Periplasmic Space] + Hydrogen Ion [Periplasmic Space] => Hydrogen Ion [Cytosol] + L-Alanine [Cytosol]; transporter: D-serine/D-alanine/glycine transporter (cycA)
4. Hydrogen Ion + tRNA(Ala) + L-Alanine + Adenosine triphosphate => L-Alanyl-tRNA(Ala) + Adenosine monophosphate + Pyrophosphate; enzyme: alanyl-tRNA synthetase (alaS); EC 6.1.1.7
5. Transport: Hydrogen Ion [Periplasmic Space] + L-Threonine [Periplasmic Space] => L-Threonine [Cytosol] + Hydrogen Ion [Cytosol]; transporter: Threonine/serine transporter tdcC (tdcC)
6. tRNA(Thr) + Hydrogen Ion + L-Threonine + Adenosine triphosphate => L-Threonyl-tRNA(Thr) + Adenosine monophosphate + Pyrophosphate; enzyme: Threonine/serine transporter tdcC (tdcC)
7. Transport: Hydrogen Ion [Periplasmic Space] + L-Serine [Periplasmic Space] => Hydrogen Ion [Cytosol] + L-Serine [Cytosol]; transporter: Threonine/serine transporter tdcC (tdcC)
8. tRNA(Ser) + Hydrogen Ion + L-Serine + Adenosine triphosphate => Adenosine monophosphate + L-Seryl-tRNA(Ser) + Pyrophosphate; enzyme: seryl-tRNA synthetase (serS); EC 6.1.1.11
9. Transport: Hydrogen Ion [Periplasmic Space] + L-Tryptophan [Periplasmic Space] => L-Tryptophan [Cytosol] + Hydrogen Ion [Cytosol]; transporter: Aromatic amino acid transport protein AroP (aroP)
10. tRNA(Trp) + Hydrogen Ion + L-Tryptophan + Adenosine triphosphate => L-Tryptophyl-tRNA(Trp) + Adenosine monophosphate + Pyrophosphate; enzyme: Tryptophanyl-tRNA synthetase (trpS); EC 6.1.1.2
11. Transport: L-Tyrosine [Periplasmic Space] + Hydrogen Ion [Periplasmic Space] => Hydrogen Ion [Cytosol] + L-Tyrosine [Cytosol]; transporter: Aromatic amino acid transport protein AroP (aroP)
12. tRNA(Tyr) + Hydrogen Ion + L-Tyrosine + Adenosine triphosphate => L-Tyrosyl-tRNA(Tyr) + Adenosine monophosphate + Pyrophosphate; enzyme: Tyrosyl-tRNA synthetase (tyrS); EC 6.1.1.1
13. Transport: L-Asparagine [Periplasmic Space] + Hydrogen Ion [Periplasmic Space] => L-Asparagine [Cytosol] + Hydrogen Ion [Cytosol]; transporter: L-asparagine permease (ansP)
14. tRNA(Asn) + L-Asparagine + Hydrogen Ion + Adenosine triphosphate => Adenosine monophosphate + Pyrophosphate + L-Asparaginyl-tRNA(Asn); enzyme: Asparaginyl-tRNA synthetase (asnS); EC 6.1.1.22
15. Transport: Hydrogen Ion [Periplasmic Space] + L-Phenylalanine [Periplasmic Space] => L-Phenylalanine [Cytosol] + Hydrogen Ion [Cytosol]; transporter: Aromatic amino acid transport protein AroP (aroP)
16. Hydrogen Ion + L-Phenylalanine + tRNA(Phe) + Adenosine triphosphate => L-Phenylalanyl-tRNA(Phe) + Adenosine monophosphate + Pyrophosphate; enzyme: phenylalanyl-tRNA synthetase (pheS, pheT); EC 6.1.1.20
17. L-Proline [Periplasmic Space] + Adenosine triphosphate [Cytosol] + Water [Cytosol] => L-Proline [Cytosol] + Adenosine diphosphate [Cytosol] + Phosphate [Cytosol] + Hydrogen Ion [Cytosol]; enzyme: glycine betaine / proline ABC transporter (proV, proX, proW) in Inner Membrane
18. tRNA(Pro) + Hydrogen Ion + L-Proline + Adenosine triphosphate => L-Prolyl-tRNA(Pro) + Adenosine monophosphate + Pyrophosphate; enzyme: prolyl-tRNA synthetase (proS); EC 6.1.1.15
19. L-Lysine [Periplasmic Space] + Adenosine triphosphate [Cytosol] + Water [Cytosol] => Adenosine diphosphate [Cytosol] + Phosphate [Cytosol] + Hydrogen Ion [Cytosol] + L-Lysine [Cytosol]; enzyme: lysine / arginine / ornithine ABC transporter (hisP, argT, hisQ, hisM) in Inner Membrane
20. tRNA(Lys) + Hydrogen Ion + L-Lysine + Adenosine triphosphate => L-Lysyl-tRNA(Lys) + Adenosine monophosphate + Pyrophosphate; enzyme: lysine tRNA synthetase (lysU); EC 6.1.1.6
21. L-Methionine [Periplasmic Space] + Adenosine triphosphate [Cytosol] + Water [Cytosol] => Adenosine diphosphate [Cytosol] + Phosphate [Cytosol] + Hydrogen Ion [Cytosol] + L-Methionine [Cytosol]; enzyme: L-methionine / D-methionine ABC transporter (metQ, metN, metI) in Inner Membrane; EC 3.6.3.-
22. Hydrogen Ion + tRNA(Met) + L-Methionine + Adenosine triphosphate => Adenosine monophosphate + L-Methionyl-tRNA(Met) + Pyrophosphate; enzyme: methionyl-tRNA synthetase (metG); EC 6.1.1.10
23. L-Histidine [Periplasmic Space] + Adenosine triphosphate [Cytosol] + Water [Cytosol] => Adenosine diphosphate [Cytosol] + Phosphate [Cytosol] + Hydrogen Ion [Cytosol] + L-Histidine [Cytosol]; enzyme: histidine ABC transporter (hisP, hisQ, hisM, hisJ) in Inner Membrane
24. tRNA(His) + Hydrogen Ion + L-Histidine + Adenosine triphosphate => Adenosine monophosphate + L-Histidyl-tRNA(His) + Pyrophosphate; enzyme: histidyl-tRNA synthetase (hisS); EC 6.1.1.21
25. L-Glutamine [Periplasmic Space] + Adenosine triphosphate [Cytosol] + Water [Cytosol] => Adenosine diphosphate [Cytosol] + Phosphate [Cytosol] + Hydrogen Ion [Cytosol] + L-Glutamine [Cytosol]; enzyme: glutamine ABC transporter (glnH, glnQ, glnP) in Inner Membrane
26. tRNA(Gln) + Hydrogen Ion + L-Glutamine + Adenosine triphosphate => Adenosine diphosphate + L-Glutaminyl-tRNA(Gln) + Pyrophosphate; enzyme: Glutaminyl-tRNA synthetase (glnS); EC 6.1.1.18
27. L-Aspartic acid [Periplasmic Space] + Adenosine triphosphate [Cytosol] + Water [Cytosol] => Adenosine diphosphate [Cytosol] + Phosphate [Cytosol] + Hydrogen Ion [Cytosol] + L-Aspartic acid [Cytosol]; enzyme: glutamate / aspartate ABC transporter (gltK, gltL, gltI, gltJ) in Inner Membrane
28. L-Aspartic acid + Hydrogen Ion + tRNA(Asp) + Adenosine triphosphate => Adenosine monophosphate + Pyrophosphate + L-Aspartyl-tRNA(Asp); enzyme: Aspartyl-tRNA synthetase (aspS); EC 6.1.1.12
29. L-Isoleucine [Periplasmic Space] + Adenosine triphosphate [Cytosol] + Water [Cytosol] => L-Isoleucine [Cytosol] + Adenosine diphosphate [Cytosol] + Phosphate [Cytosol] + Hydrogen Ion [Cytosol]; enzyme: branched chain amino acid ABC transporter (livF, livG, livJ, livM, livH) in Inner Membrane
30. L-Isoleucine + Hydrogen Ion + tRNA(Ile) + Adenosine triphosphate => L-Isoleucyl-tRNA(Ile) + Adenosine monophosphate + Pyrophosphate; enzyme: Isoleucyl-tRNA synthetase (ileS); EC 6.1.1.5
31. L-Leucine [Periplasmic Space] + Adenosine triphosphate [Cytosol] + Water [Cytosol] => L-Leucine [Cytosol] + Adenosine diphosphate [Cytosol] + Phosphate [Cytosol] + Hydrogen Ion [Cytosol]; enzyme: branched chain amino acid ABC transporter (livF, livG, livJ, livM, livH) in Inner Membrane
32. L-Leucine + Hydrogen Ion + tRNA(Leu) + Adenosine triphosphate => L-Leucyl-tRNA(Leu) + Adenosine monophosphate + Pyrophosphate; enzyme: Leucyl-tRNA synthetase (leuS); EC 6.1.1.4
33. L-Valine [Periplasmic Space] + Adenosine triphosphate [Cytosol] + Water [Cytosol] => L-Valine [Cytosol] + Adenosine diphosphate [Cytosol] + Pyrophosphate [Cytosol] + Hydrogen Ion [Cytosol]; enzyme: branched chain amino acid ABC transporter (livF, livG, livJ, livM, livH) in Inner Membrane
34. L-Valine + Hydrogen Ion + tRNA(Val) + Adenosine triphosphate => Adenosine monophosphate + L-Valyl-tRNA(Val) + Pyrophosphate; enzyme: Valyl-tRNA synthetase (valS); EC 6.1.1.9
35. L-Arginine [Periplasmic Space] + Adenosine triphosphate [Cytosol] + Water [Cytosol] => L-Arginine [Cytosol] + Adenosine diphosphate [Cytosol] + Phosphate [Cytosol] + Hydrogen Ion [Cytosol]; enzyme: L-arginine ABC transporter (artP, artQ, artJ, artM) in Inner Membrane
36. L-Arginine + tRNA(Arg) + Hydrogen Ion + Adenosine triphosphate => Adenosine monophosphate + L-Arginyl-tRNA(Arg) + Pyrophosphate; enzyme: Arginyl-tRNA synthetase (argS); EC 6.1.1.19
37. L-Glutamic acid [Periplasmic Space] + Adenosine triphosphate [Cytosol] + Water [Cytosol] => Adenosine diphosphate [Cytosol] + Phosphate [Cytosol] + Hydrogen Ion [Cytosol] + L-Glutamic acid [Cytosol]; enzyme: glutamate / aspartate ABC transporter (gltK, gltL, gltI, gltJ) in Inner Membrane
38. L-Glutamic acid + Hydrogen Ion + tRNA(Glu) + Adenosine triphosphate => Adenosine monophosphate + Pyrophosphate + L-Glutamyl-tRNA(Glu); enzyme: Glutamyl-tRNA synthetase (gltX); EC 6.1.1.17
39. Hydrogen Ion + tRNA(Cys) + L-Cysteine + Adenosine triphosphate => Adenosine monophosphate + L-Cysteinyl-tRNA(Cys) + Pyrophosphate; enzyme: Cysteinyl-tRNA synthetase (cysS); EC 6.1.1.16

Proteins
Glycine betaine/L-proline transport ATP-binding protein proV (proV, P14175); D-methionine-binding lipoprotein metQ (metQ, P28635); Prolyl-tRNA synthetase (proS, P16659); Glutamate/aspartate periplasmic-binding protein (gltI, P37902); Lysine-arginine-ornithine-binding periplasmic protein (argT, P09551); Glutamine transport system permease protein glnP (glnP, P0AEQ6); Histidine transport system permease protein hisM (hisM, P0AEU3); Glutamate/aspartate transport system permease protein gltK (gltK, P0AER5); Glutamate/aspartate transport system permease protein gltJ (gltJ, P0AER3); High-affinity branched-chain amino acid transport system permease protein livH (livH, P0AEX7); Glycine betaine/L-proline transport system permease protein proW (proW, P14176); High-affinity branched-chain amino acid transport system permease protein livM (livM, P22729); Aromatic amino acid transport protein AroP (aroP, P15993); Glycyl-tRNA synthetase beta subunit (glyS, P00961); Glutaminyl-tRNA synthetase (glnS, P00962); Methionyl-tRNA synthetase (metG, P00959); Glycyl-tRNA synthetase alpha subunit (glyQ, P00960); Isoleucyl-tRNA synthetase (ileS, P00956); Alanyl-tRNA synthetase (alaS, P00957); Tryptophanyl-tRNA synthetase (trpS, P00954); Glutamyl-tRNA synthetase (gltX, P04805); D-methionine transport system permease protein metI (metI, P31547); Threonine/serine transporter tdcC (tdcC, B1XGT1); Arginyl-tRNA synthetase (argS, P11875); Glutamate/aspartate transport ATP-binding protein gltL (gltL, P0AAG3); Glycine betaine-binding periplasmic protein (proX, P0AFM2); Arginine transport ATP-binding protein ArtP (artP, P0AAF6); High-affinity branched-chain amino acid transport ATP-binding protein livG (livG, P0A9S7); Histidine-binding periplasmic protein (hisJ, P0AEU0); Histidine transport system permease protein hisQ (hisQ, P52094); Leu/Ile/Val-binding protein (livJ, P0AD96); Tyrosyl-tRNA synthetase (tyrS, P0AGJ9); High-affinity branched-chain amino acid transport ATP-binding protein livF (livF, P22731); Asparaginyl-tRNA synthetase (asnS, P0A8M0); Seryl-tRNA synthetase (serS, P0A8L1); L-asparagine permease (ansP, P77610); Lysyl-tRNA synthetase, heat inducible (lysU, P0A8N5); Glutamine transport ATP-binding protein glnQ (glnQ, P10346); Methionine import ATP-binding protein MetN (metN, P30750); Phenylalanyl-tRNA synthetase beta chain (pheT, P07395); Histidine transport ATP-binding protein hisP (hisP, P07109); Valyl-tRNA synthetase (valS, P07118); Leucyl-tRNA synthetase (leuS, P07813); Phenylalanyl-tRNA synthetase alpha chain (pheS, P08312); Arginine ABC transporter permease protein ArtQ (artQ, P0AE34); Arginine ABC transporter permease protein ArtM (artM, P0AE32); ABC transporter arginine-binding protein 1 (artJ, P30860); D-serine/D-alanine/glycine transporter (cycA, P0AAE1); Aspartyl-tRNA synthetase (aspS, P21889); Cysteinyl-tRNA synthetase (cysS, P21888); Glutamine-binding periplasmic protein (glnH, P0AEQ3); Histidyl-tRNA synthetase (hisS, P60906)

Metabolites
Adenosine diphosphate; Adenosine monophosphate; Adenosine triphosphate; Glycine; Hydrogen Ion; L-Alanine; L-Arginine; L-Asparagine; L-Aspartic acid; L-Cysteine; L-Glutamic acid; L-Glutamine; L-Histidine; L-Isoleucine; L-Leucine; L-Lysine; L-Methionine; L-Phenylalanine; L-Proline; L-Serine; L-Threonine; L-Tryptophan; L-Tyrosine; L-Valine; Phosphate; Pyrophosphate; Water

Summary
This pathway is a compilation of Escherichia coli tRNA charging reactions involving amino acids transported into the cell. The aminoacyl-tRNA synthetase is an enzyme that attaches the appropriate amino acid onto its tRNA by catalyzing the esterification of a specific cognate amino acid or its precursor to one of all its compatible cognate tRNAs to form an aminoacyl-tRNA, which plays an important role in RNA translation. 20 different Aminoacyl-tRNA synthetases can make 20 different types of aa-tRNA for each amino acid according to the genetic code. This process is called "charging" or "loading" the tRNA with amino acid. Ribosome can transfer the amino acid from tRNA to a growing peptide after the tRNA is charged.

References
PMID 19894713, PMID 24936059, PMID 12130657, PMID 16054140, PMID 16427818, PMID 17889423, PMID 8797857, PMID 10572925, PMID 342244, PMID 22831759, PMID 10587461, PMID 3881255, PMID 776674, PMID 2693216, PMID 2009959, PMID 1425658, PMID 4551738, PMID 4576394, PMID 11237602, PMID 11686711, PMID 8501075, PMID 8905232, PMID 9278503, PMID 11206551